Hdac4 (MGI:MGI:3036234)
Organism: Mus musculus
Type: Gene Ontology causal activity model

Annotated activities:
- Hdac4 has DNA binding [direct assay: PMID 16260608]
- Hdac4 has chromatin binding; occurs in Gr1-high myeloid suppressor cell [direct assay: PMID 24768298]
- Hdac4 has histone deacetylase activity [sequence orthology: GO_REF:0000008]
- Hdac4 acts causally upstream of or within negative regulation of transcription by RNA polymerase II (input Col10a1) [genetic interaction: PMID 17336904]
- Hdac4 acts causally upstream of or within negative regulation of transcription by RNA polymerase II (occurs in cell of skeletal muscle; occurs in tibialis muscle; input Dach2) [direct assay: PMID 17873280]
- Hdac4 acts causally upstream of or within negative regulation of osteoblast differentiation [mutant phenotype: PMID 15990875]
- Hdac4 acts causally upstream of or within regulation of cardiac muscle contraction by calcium ion signaling [mutant phenotype: PMID 18250163]
- Hdac4 acts causally upstream of or within negative regulation of cell population proliferation [direct assay: PMID 15537544]
- Hdac4 acts causally upstream of or within skeletal system development (results in development of bone) [mutant phenotype: PMID 15537544]
- Hdac4 acts causally upstream of or within regulation of skeletal muscle fiber development (occurs in skeletal muscle tissue; occurs in slow muscle cell) [genetic interaction: PMID 17786239]
- Hdac4 acts causally upstream of or within negative regulation of DNA-templated transcription [mutant phenotype: PMID 14576337]
- Hdac4 acts causally upstream of or within negative regulation of transcription by RNA polymerase II (input Bglap) [genetic interaction: PMID 15990875]
- Hdac4 acts causally upstream of or within negative regulation of transcription by RNA polymerase II [genetic interaction: PMID 15601857]
- Hdac4 acts causally upstream of or within osteoblast development (results in development of osteoblast) [mutant phenotype: PMID 15990875]
- Hdac4 acts causally upstream of or within regulation of striated muscle cell differentiation (occurs in skeletal muscle tissue) [genetic interaction: PMID 17786239]
- Hdac4 has protein binding; input Dnajb6 [physical interaction: PMID 18163532]
- Hdac4 has protein binding; input Runx2 [physical interaction: PMID 15537544]
- Hdac4 has protein binding; input Dnajb5 [physical interaction: PMID 18555775]
- Hdac4 has protein binding; input Hdac5 [physical interaction: PMID 18332106]
- Hdac4 has protein binding; input Gsc [physical interaction: PMID 17568773]
- Hdac4 has protein binding; input Cmtm2a [physical interaction: PMID 14576337]
- Hdac4 has protein binding; input Sik3 [physical interaction: PMID 22318228]
- Hdac4 has protein binding; input Dnajb5; occurs in cardiac muscle cell; occurs in heart [physical interaction: PMID 18555775]
- Hdac4 has protein binding; input Smad3 [physical interaction: PMID 15990875]
- Hdac4 has protein lysine deacetylase activity; input Csrp3 [direct assay: PMID 18250163]
- Hdac4 has transcription corepressor activity; input Bglap [genetic interaction: PMID 15990875]
Other statements:
- Hdac4 (located in A band) [sequence orthology: GO_REF:0000008]
- Hdac4 (located in Z disc) [sequence orthology: GO_REF:0000008]
- Hdac4 (located in actomyosin (part of heart; part of cardiac muscle cell)) [direct assay: PMID 18250163]
- Hdac4 (located in cytoplasm (part of chondrocyte)) [direct assay: PMID 22318228]
- Hdac4 (located in cytosol) [direct assay: PMID 17761942]
- Hdac4 (located in neuromuscular junction (part of gastrocnemius muscle; part of cell of skeletal muscle)) [direct assay: PMID 17873280]
- Hdac4 (located in nucleus) [direct assay: PMID 22318228]
- Hdac4 (located in sarcomere) [sequence orthology: GO_REF:0000008]
- regulation of skeletal muscle fiber development (occurs in skeletal muscle tissue) [genetic interaction: PMID 17786239]